Predicted human protein complexes, hu.MAP 2.0, confidence level 2 of 5 (1 is the highest)

Complex 06037: TMEM167B, BZW1, BZW2
Complex 06046: CAPRIN1, G3BP2, G3BP1, USP10
Complex 06052: SYT10, SYT6, SYT3
Complex 06054: OPCML, NTM
Complex 06062: CCDC9, PNN
Complex 06065: TBC1D7, TSC1, TSC2
Complex 06068: CDK20, CDK5
Complex 06082: CARNMT1, RNF113A, DTL
Complex 06083: NLGN4Y, NLGN4X, NLGN1, NLGN3
Complex 06094: TIMELESS, TIPIN
Complex 06098: IFI35, NMI
Complex 06104: ROPN1B, ROPN1
Complex 06107: PSG4, PSG8, PSG5, PSG1, PSG6
Complex 06111: TFDP2, E2F2, E2F5, E2F4, E2F1
Complex 06124: RPP25L, IBTK
Complex 06131: PDE4D, PDE4B
Complex 06134: SEC24B, SEC24C, SEC23B
Complex 06140: PSME2, PSMB3
Complex 06147: DDX56, NOP53, PUM3
Complex 06149: RPRD1B, RPRD1A, RPRD2
Complex 06153: ANKRD44, NOTCH2
Complex 06155: SMR3B, UBTD2, GALT
Complex 06156: NSMCE4A, NSMCE3, NSMCE1
Complex 06162: PDE1B, PDE1C, PDE1A
Complex 06164: ARHGAP29, JPH4, GCC1
Complex 06165: CPLANE2, INTU, FUZ
Complex 06168: MBNL2, MBNL3, MBNL1
Complex 06187: ZSCAN30, ZSCAN32, ZNF394
Complex 06190: PRPF38B, LUC7L, SRPK2, C1QBP, SRPK1
Complex 06191: PSTPIP2, PTPN12
Complex 06204: ZBTB40, IER2
Complex 06220: UROD, BLMH
Complex 06227: RSL24D1, RPL37A, RPL37
Complex 06228: CSTF2T, CSTF3, CSTF2
Complex 06230: EIF1AX, EIF1AY
Complex 06239: MATK, CSK
Complex 06240: KCNIP1, KCNIP2, KCNIP4
Complex 06260: FOXR2, NPAS1, ARNT
Complex 06267: FUNDC2, FUNDC1
Complex 06274: FGFR3, FGFR1, FGFR2